L-methionine biosynthesis via de novo pathway in Rhodopseudomonas palustris (strain ATCC BAA-98 / CGA009)

Class: Amino-acid biosynthesis

Sub-pathway: L-methionine from L-homocysteine (MetE route)
Step 1 of 1: 5-methyltetrahydropteroyltriglutamate--homocysteine methyltransferase, gene metE (RPA2397), UniProt Q6N765, EC 2.1.1.14
  5-methyltetrahydropteroyltri-L-glutamate + L-homocysteine = tetrahydropteroyltri-L-glutamate + L-methionine [RHEA:21196]
  Cofactors: Zn(2+)
  Evidence for the pathway: by sequence model

Sub-pathway: O-acetyl-L-homoserine from L-homoserine
Step 1 of 1: Homoserine O-acetyltransferase, gene metXA (RPA4437), UniProt Q6N1G8, EC 2.3.1.31
  L-homoserine + acetyl-CoA = O-acetyl-L-homoserine + CoA [RHEA:13701]
  Location: Cytoplasm
  Function: Transfers an acetyl group from acetyl-CoA to L-homoserine, forming acetyl-L-homoserine.
  Evidence for the pathway: by sequence model
